Left side:
- a 1,2-diacyl-sn-glycero-3-phospho-(1'-sn-glycerol) [1,2-diacyl-sn-glycero-3-phospho-(1'-sn-glycerol)(1−)]: CHEBI:64716; formula C8H12O10PR2, charge -1; SMILES *C(=O)OC[C@H](COP(=O)([O-])OC[C@@H](O)CO)OC(*)=O
- N-(acetyl)-sphing-4-enine [N-acetylsphingosine]: CHEBI:46979; formula C20H39NO3, charge 0; SMILES CCCCCCCCCCCCC/C=C/[C@@H](O)[C@H](CO)NC(C)=O
Right side:
- 2-acyl-sn-glycero-3-phospho-(1'-sn-glycerol) [2-acyl-sn-glycero-3-phospho-(1'-sn-glycerol)(1−)]: CHEBI:76528; formula C7H13O9PR, charge -1; SMILES *C(=O)O[C@H](CO)COP(=O)([O-])OC[C@@H](O)CO
- 1-O-acyl-N-(acetyl)-sphing-4-enine [1-O-acyl-N-acetylsphingosine]: CHEBI:84483; formula C21H38NO4R, charge 0; SMILES *C(=O)OC[C@H](NC(C)=O)[C@H](O)/C=C/CCCCCCCCCCCCC
Reaction SMILES (left to right): *C(=O)OC[C@H](COP(=O)([O-])OC[C@@H](O)CO)OC(*)=O.CCCCCCCCCCCCC/C=C/[C@@H](O)[C@H](CO)NC(C)=O>>*C(=O)O[C@H](CO)COP(=O)([O-])OC[C@@H](O)CO.*C(=O)OC[C@H](NC(C)=O)[C@H](O)/C=C/CCCCCCCCCCCCC
Status: approved, chemically balanced.

Enzymes curated in Swiss-Prot (5 proteins, 5 organisms):
- Homo sapiens (Human): PLA2G15, Lysosomal phospholipase A and acyltransferase (Q8NCC3; physiological direction left-to-right; experimental; PMID:29724779)
- Bos taurus (Bovine): PLA2G15, Lysosomal phospholipase A and acyltransferase (Q8WMP9; physiological direction left-to-right; by similarity)
- Canis lupus familiaris (Dog) (Canis familiaris): PLA2G15, Lysosomal phospholipase A and acyltransferase (Q6XPZ3; physiological direction left-to-right; by similarity)
- Mus musculus (Mouse): Pla2g15, Lysosomal phospholipase A and acyltransferase (Q8VEB4; physiological direction left-to-right; by similarity)
- Rattus norvegicus (Rat): Pla2g15, Lysosomal phospholipase A and acyltransferase (Q675A5; physiological direction left-to-right; by similarity)

Literature: PMID:29724779

These participants make up RHEA:78359: a 1,2-diacyl-sn-glycero-3-phospho-(1'-sn-glycerol) + N-(acetyl)-sphing-4-enine = 2-acyl-sn-glycero-3-phospho-(1'-sn-glycerol) + 1-O-acyl-N-(acetyl)-sphing-4-enine
General form of 1 reaction(s):
- 1-octadecanoyl-2-(9Z-octadecenoyl)-sn-glycero-3-phospho-(1'-sn-glycerol) + N-(acetyl)-sphing-4-enine = 2-(9Z-octadecenoyl)-sn-glycero-3-phospho-(1'-sn-glycerol) + 1-octadecanoyl-N-(acetyl)-sphing-4-enine (RHEA:57144)
